Pathway: AMP biosynthesis via salvage pathway
Organism: Methylocella silvestris (strain DSM 15510 / CIP 108128 / LMG 27833 / NCIMB 13906 / BL2)

Class: Purine metabolism

Sub-pathway: AMP from ADP
Step 1 of 1: Adenylate kinase, gene adk (Msil_0559), UniProt B8ELE2, EC 2.7.4.3
  AMP + ATP = 2 ADP [RHEA:12973]
  Location: Cytoplasm
  Evidence for the pathway: by sequence model
